Reaction: UDP-alpha-D-galactofuranose + Glycolipid 4 <=> UDP + Glycolipid 5
KEGG reaction R12080

Equation:
UDP-alpha-D-galactofuranose + Glycolipid 4 <=> UDP + Glycolipid 5

Pathways:
Arabinogalactan biosynthesis - Mycobacterium (map00572)
Metabolic pathways (map01100)

Modules:
Galactofuranan biosynthesis, decaprenyl phosphate + UDP-GlcNAc (+ dTDP-Rha/UDP-Galf) => GL-5 (M00888)

Enzymes:
galactofuranosylgalactofuranosylrhamnosyl-N-acetylglucosaminyl-diphospho-decaprenol beta-1,5/1,6-galactofuranosyltransferase (EC 2.4.1.288)

Orthologs:
galactofuranosylgalactofuranosylrhamnosyl-N-acetylglucosaminyl-diphospho-decaprenol beta-1,5/1,6-galactofuranosyltransferase (glft2, K16650)
